CD163 antigen
KEGG ortholog K06545
Symbol: CD163

[Functional classification]
KEGG Orthology (KO) > Brite Hierarchies > Protein families: signaling and cellular processes > CD molecules
CD molecules > Proteins

[Genes in model organisms]
Homo sapiens (human): CD163L1, CD163
Mus musculus (house mouse): Cd163
Rattus norvegicus (rat): Cd163
Danio rerio (zebrafish): 101883539, si:dkey-21h14.8

[References]
Law SK et al. A new macrophage differentiation antigen which is a member of the scavenger receptor superfamily. Eur J Immunol 23:2320-5 (1993) PMID:8370408
Kristiansen M et al. Identification of the haemoglobin scavenger receptor. Nature 409:198-201 (2001) doi:10.1038/35051594
